Peptidoglycan recycling in Alkalilimnicola ehrlichii (strain ATCC BAA-1101 / DSM 17681 / MLHE-1)

Class: Cell wall biogenesis

Member: Beta-hexosaminidase, gene nagZ (Mlg_1327), UniProt Q0A911, EC 3.2.1.52
  Hydrolysis of terminal non-reducing N-acetyl-D-hexosamine residues in N-acetyl-beta-D-hexosaminides.
  Location: Cytoplasm
  Function: Plays a role in peptidoglycan recycling by cleaving the terminal beta-1,4-linked N-acetylglucosamine (GlcNAc) from peptide-linked peptidoglycan fragments, giving rise to free GlcNAc, anhydro-N-acetylmuramic acid and anhydro-N-acetylmuramic acid-linked peptides.
  Evidence for the pathway: by sequence model
